Organism: Trichormus variabilis (strain ATCC 29413 / PCC 7937) (Anabaena variabilis)

Sub-pathway: L-methionine from S-methyl-5-thio-alpha-D-ribose 1-phosphate
Step 1 of 6: Methylthioribose-1-phosphate isomerase, gene mtnA (Ava_3544), UniProt Q3M785, EC 5.3.1.23
  5-(methylsulfanyl)-alpha-D-ribose 1-phosphate = 5-(methylsulfanyl)-D-ribulose 1-phosphate [RHEA:19989]
  Evidence for the pathway: by sequence model
Step 5 of 6: Acireductone dioxygenase, gene mtnD (Ava_4291), UniProt Q3M546, EC 1.13.11.54, 1.13.11.53
  1,2-dihydroxy-5-(methylsulfanyl)pent-1-en-3-one + O2 = 3-(methylsulfanyl)propanoate + CO + formate + 2 H(+) [RHEA:14161]
  1,2-dihydroxy-5-(methylsulfanyl)pent-1-en-3-one + O2 = 4-methylsulfanyl-2-oxobutanoate + formate + 2 H(+) [RHEA:24504]
  Cofactors: Fe(2+), Ni(2+)
  Function: Catalyzes 2 different reactions between oxygen and the acireductone 1,2-dihydroxy-3-keto-5-methylthiopentene (DHK-MTPene) depending upon the metal bound in the active site. Fe-containing acireductone dioxygenase (Fe-ARD) produces formate and 2-keto-4-methylthiobutyrate (KMTB), the alpha-ketoacid precursor of methionine in the methionine recycle pathway. Ni-containing acireductone dioxygenase (Ni-ARD) produces methylthiopropionate, carbon monoxide and formate, and does not lie on the methionine recycle pathway.
  Evidence for the pathway: by sequence model

Pathway: L-methionine biosynthesis via salvage pathway (amino-acid biosynthesis) in Trichormus variabilis (strain ATCC 29413 / PCC 7937) (Anabaena variabilis).
